Reactions and enzymes of one metabolic pathway
- methenyltetrahydrofolate cyclohydrolase (EC 3.5.4.9) [Homo sapiens MTHFD1, MTHFD2L, MTHFD2; Mus musculus Mthfd1, Mthfd2l, Mthfd2; Saccharomyces cerevisiae S288C ADE3, MIS1; Escherichia coli K-12 folD; Arabidopsis thaliana FOLD1, FOLD2, FOLD3, FOLD4; Bacillus subtilis subsp. subtilis str. 168 folD]: 5,10-methenyltetrahydrofolate + H2O = 10-formyltetrahydrofolate
   note: natural substrates
   ids: KEGG R01655; MetaCyc METHENYLTHFCYCLOHYDRO-RXN; SABIO-RK 74; BRENDA BR22746
- phosphoribosylglycinamide formyltransferase 1 (EC 2.1.2.2) [Homo sapiens GART; Mus musculus Gart; Saccharomyces cerevisiae S288C ADE8; Escherichia coli K-12 purN; Arabidopsis thaliana PUR3; Bacillus subtilis subsp. subtilis str. 168 purN]: 10-formyltetrahydrofolate + N1-(5-phospho-D-ribosyl)glycinamide = tetrahydrofolate + N2-formyl-N1-(5-phospho-D-ribosyl)glycinamide
   note: natural substrates
   ids: KEGG R04325; MetaCyc GART-RXN; BRENDA BR43941
Gene names in square brackets are Swiss-Prot proteins with that EC number.

Pathway: tetrahydrofolate salvage from 5,10-methenyltetrahydrofolate (MetaCyc pathway; reactions matched in BKMS-react)